Organism: Mus musculus
Source: CORUM 5.0

Subunits:
Kcnj10
Snta1

Complex: Kir4.1-alpha-1-syntrophin complex